MNXR152570: reaction in the MetaNetX namespace

Reaction: aldehydo-D-ribose 5-phosphate (MNXM1363911) + H2O (WATER) = aldehydo-D-ribose (MNXM732918) + phosphate (MNXM9)
Mass and charge balanced.
Compounds:
- aldehydo-D-ribose 5-phosphate (MNXM1363911; chebi:58273), C5H9O8P, charge -2, SMILES O=C[C@H](O)[C@H](O)[C@H](O)COP(=O)([O-])[O-]
- H2O (WATER; mnx:WATER), H2O, charge 0, SMILES [H]O[H]
- aldehydo-D-ribose (MNXM732918; chebi:47014), C5H10O5, charge 0, SMILES O=C[C@H](O)[C@H](O)[C@H](O)CO
- phosphate (MNXM9; chebi:43474), HO4P, charge -2, SMILES [H]OP(=O)([O-])[O-]
EC numbers: 3.1.3

The same reaction in each source database:
- MetaCyc RXN-14509: D-ribose 5-phosphate + H2O => aldehydo-D-ribose + phosphate
